Pathway figure: Geminiviral siRNA pathways
Paper: Targets and Mechanisms of Geminivirus Silencing Suppressor Protein AC2. Karuppannan Veluthambi, et al. Front Microbiol. 2021;12:645419. PMC8062710, Figure 3
Candidate Homo sapiens genes, from OCR of the figure and alias matching: HENMT1, FBXW7, AGO1, ADCY2

Caption: Geminiviral siRNA pathways. (A) Post-transcriptional gene silencing (PTGS) pathway. The host RNA polymerase transcribes the replicative form of virus into structured/overlapping/aberrant transcripts which are processed into 21 nt siRNA by DICER-LIKE4/DCL4. DCL2 generates 22 nt siRNAs in the absence of DCL4. DCL1 acts as a positive regulator (+) by facilitating dsRNA access to other DCLs. The role of DCL1 as a negative regulator (┴) of DCL4 and DCL3 in geminiviral siRNA pathway is not clear (?). The 21 nt siRNAs-Argonaute1 (AGO1) target viral transcripts for slicing by the endo-ribonuclease activity of AGO1. The role of AGO7 in geminiviral defense is not clear (?). The sliced mRNA transcript serves as a template for RNA-DEPENDENT RNA POLYMERASE1/2/6 (RDR1, -2, -6) to convert it into dsRNA, which thereafter generates secondary siRNAs to amplify the host defense response. Suppression of PTGS by binding AGO1 and RDR6 by Mungbean yellow mosaic India virus (MYMIV) AC2 is denoted. (B) Transcriptional gene silencing (TGS) pathway. The Pol II transcribed dsRNA is processed by DCL3 (when DCL2 and DCL4 are saturated) into 24 nt siRNAs which cause de novo methylation of viral genome. The methylated viral genome is transcribed by Pol IV to produce a nascent transcript, which is converted to dsRNA by RNA-DEPENDENT RNA POLYMERASE2/RDR2. dsRNA is processed by DCL3 into 24 nt siRNAs. The complex of 24 nt siRNA-AGO4 targets the Pol V-generated scaffold transcript to mediate RNA-directed DNA methylation. DRB, double-stranded RNA binding proteins and HEN1, HUA ENHANCER1 methyltransferase.
